# CELF2
Type: protein
Organism: Homo sapiens
Identifier: O95319
Protein name: CUGBP Elav-like family member 2

Curated causal relations that act on it:
1. SRC (Proto-oncogene tyrosine-protein kinase Src) up-regulates the activity of CELF2 by phosphorylation at Tyr63 (LKELFEPyGAVYQIN).
  Evidence (PMID 17855367; in vitro): Site-directed mutagenesis of putative tyrosine phosphorylation sites in CUGBP2 identified tyrosine 39 as a c-Src target, and a CUGBP2 with a mutated tyrosine 39 displayed an attenuated ability to bind COX-2 mRNA.
2. IRX1 (Iroquois-class homeodomain protein IRX-1) represses the expression of CELF2 by transcriptional regulation (indirect).
  Evidence (PMID 20440264; Homo sapiens): We identified a number of target genes by global microarray analysis after IRX1 transfection combined with real-time PCR and chromatin immunoprecipitation assay.  Downregulation of BDKRB2, PHYHIPL, HIST2H2BE, FGF7, PTGER1, NPTX1, EGR1, COL9A3, CUGBP2, DKK3 and BPI was confirmed.